MNXR172711: L-iditol 2-dehydrogenase

Reaction: NADH + Unknown = 6-deoxy-L-Mannitol + NAD(+)
Not balanced or not checked.
EC numbers: 1.1.1.14 (L-iditol 2-dehydrogenase)

The same reaction in each source database:
- SABIO-RK 14904: NAD+ + 6-deoxy-L-Mannitol = Unknown + NADH + H+
